Triiodothyronine
Pseudacris regilla, Comparative Toxicogenomics Database, MeSH D014284

Triiodothyronine results in increased expression of mRNA:
- MMP9, PCNA, THRA, THRB (PMID 16678281)

Triiodothyronine results in decreased expression of mRNA:
- PCNA (PMID 16678281)

Interactions in context:
- tetrabromobisphenol A inhibits the reaction [Triiodothyronine results in increased expression of MMP9 mRNA] (PMID 16678281)
- tetrabromobisphenol A promotes the reaction [Triiodothyronine results in decreased expression of PCNA mRNA] (PMID 16678281)
- tetrabromobisphenol A promotes the reaction [Triiodothyronine results in increased expression of PCNA mRNA] (PMID 16678281)
- tetrabromobisphenol A promotes the reaction [Triiodothyronine results in increased expression of THRA mRNA] (PMID 16678281)
